MNXR201279: N-acylhexosamine oxidase

Reaction: N-acetyl-D-galactosaminate (MNXM1370616) + H(+) (MNXM1) = N-acetyl-D-galactosamino-1,5-lactone (MNXM1375173) + H2O (WATER)
Mass and charge balanced.
EC numbers: 1.1.3.29 (N-acylhexosamine oxidase)

The same reaction in each source database:
- KEGG R12977: N-Acetyl-D-galactosamino-1,5-lactone + H2O <=> N-acetyl-D-galactosaminate
- MetaCyc RXN-22728: N-acetyl-D-galactosamino-1,5-lactone + H2O => N-acetyl-D-galactosaminate + H+
- Rhea 69520: N-acetyl-D-galactosamino-1,5-lactone + H2O = N-acetyl-D-galactosaminate + H(+)
